PSMB2 (proteasome (prosome, macropain) subunit, beta type, 2)
Signalling relations curated in SPIKE. Organism: Homo sapiens.

- Interacts with: MED15 (IP) [PMID 16713569]; PSMB5 (Y2H) [PMID 17145710]; PSMB3 (Y2H) [PMID 17145710, 17948026]; PSMA2 (Y2H) [PMID 17145710]; PSMB1 (Y2H) [PMID 17948026]; POMP (Y2H) [PMID 17948026]; PSMA1 (Y2H) [PMID 17145710]; TRAF6 (Y2H) [PMID 14743216, 17145710]